Reaction: Glycine + 5-Formiminotetrahydrofolate <-> 5,6,7,8-Tetrahydrofolate + N-Formiminoglycine (SABIO-RK)